Pathway figure: Visualization of Metabolic Interaction Networks in Microbial Communities Using VisANT 5.0
Paper: Visualization of Metabolic Interaction Networks in Microbial Communities Using VisANT 5.0. Brian R. Granger, et al. PLoS Comput Biol. 2016 Apr;12(4):e1004875. PMC4833320, F3

Caption: Visualization of metabolic exchange between many organisms in a system is achieved through VisANT's multi-organism layout. The six organisms shown here are microbes selected because of their roles and abundance in the human gut. Metabolic flux was determined through a COMETS simulation involving all six microbes in a minimal D-glucose media. Each model is represented by a metanode, and in the center of the models are nutrients in the media that interact with the models. Nodes are color coded by their syntrophic influence, gray being nutrients involved in a potential syntrophy, red being nutrients which the microbes may be competing over, blue being nutrients which are produced by more than one organism, but consumed by none, and dark gray being nutrients which only have one model interacting with them. The network is simplified by hiding metabolite nodes that are not transported in/out by any model at this time point (normally displayed in white color), as well as metabolites not useful for biological interpretation of interactions, including biomass subcomponents (Protein_biosynthesis_e0, RNA_transcription_e0, and DNA_replication_e0) and highly connected ubiquitous metabolites (H2O_e0, H+_e0, Orthophosphate_e0). Minor manual rearrangement was conducted for the expanded network to improve clarity. Five of the six model metanodes are collapsed for clarity, but H. pylori is shown expanded, displaying the environmental exchange reactions. Nutrients of interest, Oxygen, D-Glucose, D-Galactose, (S)-Lactate, and Formate, have been labeled. Part of the L-Proline intracellular pathway has been expanded to exemplify VisANT’s capabilities.
